Caption: Gene expression differences in the bacterial l-histidine biosynthetic pathway. Pathview plots show differences in the average expression counts of functional enzymes in the l-histidine metabolism pathway between E. coli grown on NGM or NGM + FudR plates. The color in the rectangles indicates the average CPM expression of E. coli on NGM only (left) compared to E. coli exposed to FudR (right). We observed that several enzymes in the l-histidine biosynthesis pathway are upregulated in OP50 E. coli when exposed FudR
Paper: Effects of FUdR on gene expression in the C. elegans bacterial diet OP50. Grace McIntyre, et al. BMC Res Notes. 2021;14:207. PMC8186096, F2
Pathway figure: FUdR on gene expression in the C. elegans bacterial diet OP50
